# yxjH

Organism: Bacillus subtilis 168
Source: DBTBS 4.1

Genes
Genes Synonyms Direction Genome position Function COG ID
yxjH
+ 3997964..3999097 COG0620E

Operon evidence: Northern blotting (1.5 kb transcript)
Reference: Yoshida K, et al. (2000), Grundy FJ & Henkin TM (1998)

Promoters

No Data

Terminator

Terminator sequence Absolute position Position from stop codon Free energy [kcal/mol] Downstream of
CGCAAGCTCTTCCTTATCCAAAGGAAGAGCTTTTTTATATTTGAA
     >>>>>>>>>>     <<<<<<<<<<
3999289..3999313
192..216
-17.7
yxjH
